MNXR168948: RXN66-18.c.metaexp.NADP_NADPH

Reaction: CO2 (MNXM13) + 4alpha-methyl-5alpha-cholest-8-en-3-one (MNXM726099) + NADPH (MNXM738702) = NADP(+) (MNXM5) + 4alpha-carboxy-4beta-methyl-5alpha-cholest-8-en-3beta-ol (MNXM726067)
Mass and charge balanced.
Compounds:
- CO2 (MNXM13; chebi:16526), CO2, charge 0, SMILES O=C=O
- 4alpha-methyl-5alpha-cholest-8-en-3-one (MNXM726099; chebi:87050), C28H46O, charge 0, SMILES CC(C)CCC[C@@H](C)[C@H]1CC[C@H]2C3=C(CC[C@]12C)[C@@]1(C)CCC(=O)[C@@H](C)[C@@H]1CC3
- NADPH (MNXM738702; chebi:57783), C21H26N7O17P3, charge -4, SMILES NC(=O)C1=CN([C@@H]2O[C@H](COP(=O)([O-])OP(=O)([O-])OC[C@H]3O[C@@H](N4C=NC5=C4N=CN=C5N)[C@H](OP(=O)([O-])[O-])[C@@H]3O)[C@@H](O)[C@H]2O)C=CC1
- NADP(+) (MNXM5; chebi:58349), C21H25N7O17P3, charge -3, SMILES NC(=O)C1=CC=C[N+]([C@@H]2O[C@H](COP(=O)([O-])OP(=O)([O-])OC[C@H]3O[C@@H](N4C=NC5=C4N=CN=C5N)[C@H](OP(=O)([O-])[O-])[C@@H]3O)[C@@H](O)[C@H]2O)=C1
- 4alpha-carboxy-4beta-methyl-5alpha-cholest-8-en-3beta-ol (MNXM726067; chebi:87047), C29H47O3, charge -1, SMILES CC(C)CCC[C@@H](C)[C@H]1CC[C@H]2C3=C(CC[C@]12C)[C@@]1(C)CC[C@H](O)[C@@](C)(C(=O)[O-])[C@@H]1CC3
EC numbers: 1.1.1.170 (3beta-hydroxysteroid-4alpha-carboxylate 3-dehydrogenase (decarboxylating))

The same reaction in each source database:
- Rhea 46828: 4alpha-carboxy-4beta-methyl-5alpha-cholest-8-en-3beta-ol + NADP(+) = 4alpha-methyl-5alpha-cholest-8-en-3-one + CO2 + NADPH
- ModelSEED rxn37479 (RXN66-18.c.metaexp.NADP_NADPH): NADP + 4alpha-carboxy-4beta-methyl-5alpha-cholesta-8-en-3beta-ol = NADPH + CO2 + 4alpha-methyl-5alpha-cholesta-8-en-3-one
